Causal activity model. Organism: Homo sapiens.

1. signaling adaptor activity, enabled by WWC1 [direct assay: PMID 35429439]
   input: SAV1 [PMID 35429439]; LATS1 [PMID 35429439]; LATS2 [PMID 35429439]
   occurs in: cytoplasm [PMID 35429439]
   part of: hippo signaling [PMID 35429439]
   directly positively regulates (+) step 4 (STK3 protein serine/threonine kinase activity) [direct assay: PMID 35429439]; step 3 (STK4 protein serine/threonine kinase activity) [direct assay: PMID 35429439]

2. protein serine/threonine kinase activator activity, enabled by SAV1 [direct assay: PMID 35429439]
   input: STK3 [PMID 35429439]; STK4 [PMID 35429439]
   occurs in: cytoplasm [PMID 35429439]
   part of: hippo signaling [PMID 35429439]
   directly positively regulates (+) step 4 (STK3 protein serine/threonine kinase activity) [direct assay: PMID 35429439]; step 3 (STK4 protein serine/threonine kinase activity) [direct assay: PMID 35429439]

3. protein serine/threonine kinase activity, enabled by STK4 [direct assay: PMID 35429439]
   input: LATS1 [PMID 35429439]; LATS2 [PMID 35429439]
   occurs in: cytoplasm [PMID 35429439]
   part of: hippo signaling [PMID 35429439]
   directly positively regulates (+) step 6 (LATS1 protein serine/threonine kinase activity) [direct assay: PMID 35429439]; step 5 (LATS2 protein serine/threonine kinase activity) [direct assay: PMID 35429439]

4. protein serine/threonine kinase activity, enabled by STK3 [direct assay: PMID 15688006]
   input: LATS1 [PMID 15688006]; LATS2 [PMID 35429439]
   occurs in: cytoplasm [PMID 35429439]
   part of: hippo signaling [PMID 15688006]
   directly positively regulates (+) step 6 (LATS1 protein serine/threonine kinase activity) [direct assay: PMID 15688006]; step 5 (LATS2 protein serine/threonine kinase activity) [direct assay: PMID 15688006]

5. protein serine/threonine kinase activity, enabled by LATS2 [direct assay: PMID 35429439]
   input: WWTR1 [PMID 35429439]; YAP1 [PMID 35429439]
   occurs in: cytoplasm [PMID 35429439]
   part of: hippo signaling [PMID 35429439]
   provides input for step 7 (YWHAE protein sequestering activity) [direct assay: PMID 35429439]

6. protein serine/threonine kinase activity, enabled by LATS1 [direct assay: PMID 35429439]
   input: YAP1 [PMID 35429439]; WWTR1 [PMID 35429439]
   occurs in: cytoplasm [PMID 35429439]
   part of: hippo signaling [PMID 35429439]
   provides input for step 7 (YWHAE protein sequestering activity) [direct assay: PMID 35429439]

7. protein sequestering activity, enabled by YWHAE [direct assay: PMID 11118213]
   input: WWTR1 [PMID 11118213]
   occurs in: cytoplasm [PMID 11118213]
   part of: negative regulation of protein import into nucleus (part of positive regulation of hippo signaling) [PMID 11118213]
   directly negatively regulates (-) step 8 (WWTR1 transcription coregulator activity) [direct assay: PMID 11118213]

8. transcription coregulator activity, enabled by WWTR1 [direct assay: PMID 19010321]
   occurs in: nucleus [PMID 19010321]
   part of: hippo signaling [PMID 35429439]

Gene products: LATS1, LATS2, SAV1, STK3, STK4, WWC1, WWTR1, YAP1, YWHAE

Model: Hippo signaling positive regulation by TAZ cytoplasmic retention (Human).